ZFAND5 (Homo sapiens): relations recorded in Comparative Toxicogenomics Database
This database curates links between chemicals and genes. Its gene-to-gene pairs are inferred by rule, often only because both genes are linked to the same chemical, so the cited papers may not show a direct effect.

ZFAND5 has its expression controlled by INS [PMID 28628672]; NOG [PMID 27188386].
ZFAND5 has its state changed by ABCB1 [PMID 25728017, 28903495]; ALAD [PMID 16341691, 19515364, 20510440, 28903495, 30025905, 30081045]; ALDH2 [PMID 28212632, 28903495]; BACH1 [PMID 28903495, 36096218]; GCLM [PMID 25728017, 28903495]; GSTT1 [PMID 25728017, 28903495]; HECTD4 [PMID 28212632, 28903495]; MT2A [PMID 22005883, 28903495]; MYL2 [PMID 28212632, 28903495]; SLC11A2 [PMID 25483413, 28903495]; SLC4A7 [PMID 17687451, 28903495]; STIM1 [PMID 24953315, 28903495]; TRPC1 [PMID 24953315, 28903495]; VDR [PMID 19515364, 20692022, 23433214, 28903495].
ZFAND5 is affected by 3-isobutyl-1-methyl-7H-xanthine [PMID 28628672]; 4,4'-sulfonyldiphenol [PMID 28628672]; Arsenic Trioxide [PMID 20458559, 25258189]; Resveratrol [PMID 12569576]; Silver [PMID 26014281]; Vitamin E [PMID 19244175]; acrolein [PMID 32699268]; all-trans-retinoic acid [PMID 33167477]; alpha-pinene [PMID 32699268]; atrazine [PMID 22378314, 25929836]; benzo[a]pyrene [PMID 17879257, 21569818, 26238291]; benzo[a]pyrene diol epoxide I [PMID 19150397]; bisphenol A [PMID 20678512, 28628672, 30903817]; caffeine [PMID 35688186]; chloropicrin [PMID 26352163]; cobalt dichloride [PMID 19376846]; copper(II) sulfate [PMID 19549813]; cyclosporin A [PMID 20106945, 25562108]; cylindrospermopsin [PMID 24921660]; dexamethasone [PMID 28628672]; dorsomorphin [PMID 27188386]; doxorubicin [PMID 29803840]; indometacin [PMID 28628672]; lead(0) [PMID 28903495]; leflunomide [PMID 24136188, 28988120].
ZFAND5 is affected by methyl methanesulfonate [PMID 23649840]; methylisothiazolinone [PMID 31629900]; methylmercury chloride [PMID 23179753, 26272509, 27188386]; ozone [PMID 32699268]; paracetamol [PMID 11264010, 21420995, 22230336, 33387578]; sodium arsenite [PMID 25493608]; sunitinib [PMID 31533062]; trichostatin A [PMID 24935251]; urethane [PMID 28818685]; valproic acid [PMID 19101580, 23179753, 25979313, 29154799]; volatile organic compound [PMID 32699268].